Pathway figure: M6A writer and eraser proteins in NAFLD
Paper: Unveiling the dynamics and therapeutic potential of m6A methyltransferases and demethylases in liver diseases. Ya-Ning Chen, et al. Int J Biol Sci. 2025;21(14). PMC12594591, F2
Possible Homo sapiens genes, matched automatically to the figure's text: DDIT4, YTHDF2, MTOR, NLRP3, RBM15, RNF5, FASN, FTO, ROCK1, TG, CGA, CIDEA, BAX, EGFR, ALKBH5, METTL16

Caption: The role of m6A writer and eraser proteins in NAFLD. In NAFLD, Mettl3 promotes disease progression by stabilizing Ddit4 mRNA to activate the mTor pathway and enhancing Tgf-β1 mRNA to drive liver fibrosis, while Mettl14 accelerates NAFLD by increasing Kat3b-mediated Nlrp3 expression. Conversely, Mettl3 inhibits hepatic lipid metabolism through Cd36 and Ccl2 regulation, Rbm15 reduces oxidative stress by destabilizing Rnf5 mRNA, and Fto attenuates NAFLD progression by suppressing Srebf1 mediated lipogenesis
